MNXR180734: 1-octadec-11-enoyl-sn-glycerol 3-phosphate O-acyltransferase (n-C16:0) (ACP substrate)

Reaction: 1-(11Z)-octadecenoyl,2-hexadecanoyl-sn-glycerol 3-phosphate (MNXM145696) + ACP (MNXM740696) = O-(S-hexadecanoylpantetheine-4'-phosphoryl)-L-serine residue (MNXM728537) + 1-octadec-11-enoyl-sn-glycerol 3-phosphate (MNXM732146)
Not balanced or not checked.

The same reaction in each source database:
- ModelSEED rxn34850 (1-octadec-11-enoyl-sn-glycerol 3-phosphate O-acyltransferase (n-C16:0) (ACP substrate); R_AGPAT18111Z160h): Palmitoyl-ACP + 1-octadec-11-enoyl-sn-glycerol 3-phosphate = ACP + 1-(11Z)-octadecenoyl,2-hexadecanoyl-sn-glycerol 3-phosphate
